alpha-naphthoflavone
Poeciliopsis lucida, Comparative Toxicogenomics Database, MeSH C011512

Alpha-naphthoflavone results in decreased activity of protein:
- CYP1A (PMID 23064032)
